Caption: Trafficking pathways in human and yeast ER-endolysosomal systems. (a) Receptor-mediated endocytosis of LDL particles (containing sterol-esters) and their trafficking through the endosomal pathway to late endosomes/lysosomes, where cholesterol-esters within LDL particles are degraded into free cholesterol. Free cholesterol must then leave the lysosome lumen in an NPC1-dependent manner and traffic to the plasma membrane (PM) and/or the endoplasmic reticulum (ER). At the ER, the SREBP system senses local cholesterol levels. Low ER cholesterol induces the translocation and proteolytic cleavage of SREBP-2 at the Golgi, producing a soluble transcription factor which enters the nucleus. (b) The ER-endolysosomal system of budding yeast Saccharomyces cerevisiae. The ER is partitioned into distal cortical ER (cER) and nuclear ER (nER), which makes direct contact with the vacuole/lysosome via the nER vacuole junction (NVJ)
Paper: Discovery and Roles of ER-Endolysosomal Contact Sites in Disease. William Mike Henne. Adv Exp Med Biol. 2017;997:135-147. PMC6049075, Fig. 10.1
Pathway figure: Trafficking pathways in human and yeast ER-endolysosomal systems
